Curated chemical-gene interactions, Comparative Toxicogenomics Database
Organism: Canis lupus familiaris

The compound results in decreased activity of protein:
- CFTR (PMID 15496164)

Effects on cell and tissue processes:
- the compound inhibits the reaction [Oxygen deficiency results in decreased regulation of blood pressure], in Cardiovascular System (PMID 1602014)
- the compound results in increased regulation of blood pressure, in Cardiovascular System (PMID 1602014)
- the compound inhibits the reaction [Colforsin affects regulation of membrane potential], in Saphenous Vein, Muscle, Smooth, Vascular (PMID 7529310)
- the compound inhibits the reaction [Isoproterenol affects regulation of membrane potential], in Saphenous Vein, Muscle, Smooth, Vascular (PMID 7529310)
- the compound promotes the reaction [Oxygen deficiency results in increased vasoconstriction], in Lung (PMID 10485788)
- the compound results in increased vasoconstriction, in Cardiovascular System (PMID 1602014)
- Bisoprolol inhibits the reaction [the compound inhibits the reaction [Isoproterenol results in increased vasodilation]], in Heart, Blood Vessels (PMID 7905717)
- the compound inhibits the reaction [Cromakalim results in increased vasodilation], in Lung, Blood Vessels (PMID 9105237)
- the compound inhibits the reaction [denopamine results in increased vasodilation], in Heart, Blood Vessels (PMID 7905717)
- the compound inhibits the reaction [Isoproterenol results in increased vasodilation], in Heart, Blood Vessels (PMID 7905717)
- the compound inhibits the reaction [Pinacidil results in increased vasodilation], in Heart (PMID 7634466)
- the compound inhibits the reaction [Sevoflurane results in increased vasodilation], in Cerebral Cortex, Arterioles (PMID 9778013)
- the compound inhibits the reaction [Testosterone results in increased vasodilation], in Coronary Vessels, Arterioles (PMID 8921808)
- the compound results in decreased vasodilation, in Heart (PMID 7634466)
- the compound results in decreased vasodilation, in Endocardium, Arteries (PMID 7641332)

Compound: Glyburide (MeSH D005905)
